# adenylate cyclase 7
KEGG ortholog K08047
Symbol: ADCY7
EC: 4.6.1.1

## Reactions catalysed
- ATP <=> 3',5'-Cyclic AMP + Diphosphate (R00089)
- GTP <=> 3',5'-Cyclic GMP + Diphosphate (R00434)

## Pathways
- Purine metabolism (map00230)
- Metabolic pathways (map01100)
- Endocrine resistance (map01522)
- Rap1 signaling pathway (map04015)
- Calcium signaling pathway (map04020)
- cGMP-PKG signaling pathway (map04022)
- cAMP signaling pathway (map04024)
- Chemokine signaling pathway (map04062)
- Phospholipase D signaling pathway (map04072)
- Hormone signaling (map04081)
- Neuroactive ligand signaling (map04082)
- Oocyte meiosis (map04114)
- Longevity regulating pathway (map04211)
- Longevity regulating pathway - multiple species (map04213)
- Adrenergic signaling in cardiomyocytes (map04261)
- Vascular smooth muscle contraction (map04270)
- Apelin signaling pathway (map04371)
- Gap junction (map04540)
- Platelet activation (map04611)
- Circadian entrainment (map04713)
- Thermogenesis (map04714)
- Retrograde endocannabinoid signaling (map04723)
- Glutamatergic synapse (map04724)
- Cholinergic synapse (map04725)
- GABAergic synapse (map04727)
- Inflammatory mediator regulation of TRP channels (map04750)
- map04900 (map04900)
- Insulin secretion (map04911)
- GnRH signaling pathway (map04912)
- Ovarian steroidogenesis (map04913)
- Progesterone-mediated oocyte maturation (map04914)
- Estrogen signaling pathway (map04915)
- Melanogenesis (map04916)
- Thyroid hormone synthesis (map04918)
- Oxytocin signaling pathway (map04921)
- Regulation of lipolysis in adipocytes (map04923)
- Aldosterone synthesis and secretion (map04925)
- Relaxin signaling pathway (map04926)
- Cortisol synthesis and secretion (map04927)
- Parathyroid hormone synthesis, secretion and action (map04928)
- Cushing syndrome (map04934)
- Growth hormone synthesis, secretion and action (map04935)
- Salivary secretion (map04970)
- Gastric acid secretion (map04971)
- Pancreatic secretion (map04972)
- Bile secretion (map04976)
- Morphine addiction (map05032)
- Human cytomegalovirus infection (map05163)
- Human T-cell leukemia virus 1 infection (map05166)
- Pathways in cancer (map05200)
- Chemical carcinogenesis - receptor activation (map05207)
- Dilated cardiomyopathy (map05414)

## Functional classification
- Enzymes > 4. Lyases > 4.6  Phosphorus-oxygen lyases > 4.6.1  Phosphorus-oxygen lyases (only sub-subclass identified to date) > 4.6.1.1  adenylate cyclase

## Genes in model organisms
- Homo sapiens (human): ADCY7
- Mus musculus (house mouse): Adcy7
- Rattus norvegicus (rat): Adcy7
- Danio rerio (zebrafish): adcy7

## Cross-references
- GO: 0004016

## References
- Watson PA et al. Molecular cloning and characterization of the type VII isoform of mammalian adenylyl cyclase expressed widely in mouse tissues and in S49 mouse lymphoma cells. J Biol Chem 269:28893-8 (1994) PMID:7961850
- Joeyen-Waldorf J et al. Adenylate cyclase 7 is implicated in the biology of depression and modulation of affective neural circuitry. Biol Psychiatry 71:627-32 (2012) doi:10.1016/j.biopsych.2011.11.029
